# NES (nestin)

Organism: Homo sapiens
Source: PhosphoSitePlus regulatory sites

Modified sites with a known effect (1):
- T315 phosphorylation: AENSRLQtPGGGSKT | function: intracellular localization | process: cytoskeletal reorganization | note: regulates translocation of cortactin and Pfn-1 | PMID 37316833

Protein type: Cytoskeletal
UniProt: P48681
